MNXR173312: Protein-N(pai)-phosphohistidine:sugar N(pai)-phosphotransferase

Reaction: alpha-D-glucose + Protein N(pi)-phospho-L-histidine = alpha-D-glucose 6-phosphate + 2 H(+) + Protein histidine
Mass and charge balanced.
Compounds:
- alpha-D-glucose (MNXM1105027; chebi:17925), C6H12O6, charge 0, SMILES OC[C@H]1O[C@H](O)[C@H](O)[C@@H](O)[C@@H]1O
- Protein N(pi)-phospho-L-histidine (MNXM90093; keggC:C04261), C7H9N4O5P*2, charge 0, SMILES [*]NC(=O)[C@H](CC1=CN=CN1P(=O)(O)O)NC([*])=O
- alpha-D-glucose 6-phosphate (MNXM1105855; chebi:58225), C6H11O9P, charge -2, SMILES O=P([O-])([O-])OC[C@H]1O[C@H](O)[C@H](O)[C@@H](O)[C@@H]1O
- H(+) (MNXM1; mnx:PROTON), H, charge 1, SMILES [H+]
- Protein histidine (MNXM3704; keggC:C00615), C7H8N4O2*2, charge 0, SMILES [*]NC(=O)[C@H](CC1=CNC=N1)NC([*])=O
EC numbers: 2.7.1.69 (Transferred entry: 2.7.1.191, 2.7.1.192, 2.7.1.193, 2.7.1.194, 2.7.1.195, 2.7.1.196, 2.7.1.197, 2.7.1.198, 2.7.1.199, 2.7.1.200, 2.7.1.201, 2.7.1.202, 2.7.1.203, 2.7.1.204, 2.7.1.205, 2.7.1.206, 2.7.1.207 and 2.7.1.208)

The same reaction in each source database:
- ModelSEED rxn15363 (Protein-N(pai)-phosphohistidine:sugar N(pai)-phosphotransferase; R02738): Protein N-pros-phosphohistidine + alpha-D-Glucose = Protein histidine + alpha-D-Glucose 6-phosphate
